Text mining of the figure suggests these Homo sapiens genes: ACE2, NRP1, TMPRSS2, TLR2
Text mining of the figure suggests these Mus musculus genes: Ace2, Nrp1, Tmprss2, Tlr2

Caption: Potential mechanisms by which SARS-CoV-2 activates endothelial cells. The virus could infect, enter or activate endothelial cells (EC) by (A) binding to the extracellular domain of ACE2 via S protein; (B) binding to neuropilin-1 (NRP1) to promote the infection with the presence of ACE2 and TMPRSS2; (C) binding to high density lipoprotein (HDL) that facilitates viral entry through the HDL receptor SR-B1 in an ACE2-dependent manner; (D) endocytosis through CD147/peptidylprolyl isomerase B(A); and/or (E) activating the toll-like receptor (TLR) 2 signaling pathway. Solid lines indicate direct binding; and dash lines indicate interactions.
Paper: Endothelial contribution to COVID-19: an update on mechanisms and therapeutic implications. Zhangjing Ma, et al. J Mol Cell Cardiol. 2022 Mar;164:69-82. PMC8610843, F1
Pathway figure: Endothelial contribution to COVID-19: an update on mechanisms and therapeutic implications
